Organism: Escherichia coli K-12
EC: 5.1.3.29
Copies in the complex: 6

## Reactions catalysed
 β-L-fucopyranose => α-L-fucopyranose

## Function
Involved in racemase and epimerase activity. Involved in the anomeric conversion of L-fucose. It also exhibits a pyranase activity for D-ribose.

Enzyme or complex: L-fucose mutarotase (fucU, UniProt P0AEN8)